3-bromo-2-oxopropionic acid
Rattus norvegicus, Comparative Toxicogenomics Database, MeSH C543636

3-bromo-2-oxopropionic acid results in decreased expression of protein:
- Bcl2 (PMID 31585160)

Interactions in context:
- [3-bromo-2-oxopropionic acid co-treated with Rotenone] results in increased expression of BAX protein (PMID 31585160)
- [3-bromo-2-oxopropionic acid co-treated with Rotenone] results in decreased expression of BCL2 protein (PMID 31585160)
- Rotenone promotes the reaction [3-bromo-2-oxopropionic acid results in decreased expression of BCL2 protein] (PMID 31585160)
- [3-bromo-2-oxopropionic acid co-treated with Rotenone] results in increased expression of CACNA1C mRNA (PMID 31585160)
- [3-bromo-2-oxopropionic acid co-treated with Rotenone] results in increased expression of CASP3 protein (PMID 31585160)
- [3-bromo-2-oxopropionic acid co-treated with Rotenone] results in increased expression of CASP9 protein (PMID 31585160)
- [3-bromo-2-oxopropionic acid co-treated with Rotenone] results in decreased expression of GJA1 mRNA (PMID 31585160)
- [3-bromo-2-oxopropionic acid co-treated with Rotenone] results in decreased expression of GJA1 protein (PMID 31585160)
- [3-bromo-2-oxopropionic acid co-treated with Rotenone] results in decreased expression of KCNH2 protein (PMID 31585160)
- [3-bromo-2-oxopropionic acid co-treated with Rotenone] results in increased expression of KCNJ11 mRNA (PMID 31585160)
- [3-bromo-2-oxopropionic acid co-treated with Rotenone] results in increased expression of KCNJ11 protein (PMID 31585160)
- [3-bromo-2-oxopropionic acid co-treated with Rotenone] results in increased expression of KCNJ2 mRNA (PMID 31585160)
- [3-bromo-2-oxopropionic acid co-treated with Rotenone] results in increased expression of KCNJ2 protein (PMID 31585160)

Effects on cell and tissue processes:
- [3-bromo-2-oxopropionic acid co-treated with Rotenone] results in increased apoptotic process, in Heart Ventricles (PMID 31585160)
- [3-bromo-2-oxopropionic acid co-treated with Rotenone] results in decreased ventricular cardiac myofibril assembly, in Heart Ventricles, Myocardium, Myofibrils (PMID 31585160)
